Listeria monocytogenes 10403S: enzymatic reactions outside pathways, EC 1.16

Source: 10403s_RastCyc

Reactions:
- 4 Fe2+ + 4 H+ + oxygen <=> 4 Fe3+ + 2 H2O (EC 1.16.3.1; RXN0-1483)
   enzyme: Non-specific DNA-binding protein Dps / Iron-binding ferritin-like antioxidant protein / Ferroxidase (EC 1.16.3.1), encoded by fri (LMRG_02041); located in cell wall (sensu Gram-positive Bacteria), cytosol
